Aspartate Ammonia Lyase (EC 4.3.1.1): catalytic mechanism

Aspartate Ammonia Lyase is one of the three ammonia lyases that belong to aspartate/fumarase superfamily. It catalyses the reversible reaction of L-aspartate to make ammonia and fumarate and is important in microbial nitrogen metabolism. It is also an industrial precursor for the synthesis of food additives and artificial sweeteners.
Reference protein: Aspartate ammonia-lyase, aspB (Q9LCC6) of Bacillus sp
Reaction: L-aspartate(1-) (CHEBI:29991) => fumarate(2-) (CHEBI:29806) + ammonium (CHEBI:28938)

Mechanism proposal 1 (rating 3 of 3): Aspartate ammonia lyase (Asp) catalyses the reversible reaction of L-aspartate to give fumarate and ammonia. The first and the rate limiting step is the deprotonation of L-aspartate by the catalytic base Ser318 followed by the displacement of the ammonia through the rearrangement of the double bond formed in the enediolate intermediate to form fumarate and ammonia as a product.
Step 1. Ser318 acts as a catalytic base and deprotonates the Cβ proton of L-aspartate substrate.
Step 2. Rearrangement of double bond displaces the NH3+. His188 loses a proton to the leaving ammonia.
Chemical components: proton transfer, unimolecular elimination by the conjugate base, rate-determining step, overall product formed
References: Site-directed mutagenesis, kinetic and inhibition studies of aspartate ammonia lyase from Bacillus sp. YM55-1. (PMID:19490103); Structural basis for the catalytic mechanism of aspartate ammonia lyase. (PMID:21661762); Catalytic Mechanisms and Biocatalytic Applications of Aspartate and Methylaspartate Ammonia Lyases (PMID:22834890); doi:10.2210/pdb3r6v/pdb; A QM/MM study of the catalytic mechanism of aspartate ammonia lyase. (PMID:24875395)

Catalytic residues:
- His188 (His188 in PDB 3r6v chain A, CATH 1.20.200.10): hydrogen bond donor, increase basicity, proton donor
- Ser318 (Ser318 in PDB 3r6v chain C, CATH 1.20.200.10): proton donor
- Thr187 (Thr187 in PDB 3r6v chain A, CATH 1.20.200.10): hydrogen bond donor
- Lys324 (Lys324 in PDB 3r6v chain C, CATH 1.20.200.10): hydrogen bond donor
- Asn142 (Asn142 in PDB 3r6v chain B, CATH 1.20.200.10): hydrogen bond donor
- Ser140 (Ser140 in PDB 3r6v chain B, CATH 1.20.200.10): hydrogen bond donor
- Thr141 (Thr141 in PDB 3r6v chain B, CATH 1.20.200.10): hydrogen bond donor
- Ser319 (Ser319 in PDB 3r6v chain C, CATH 1.20.200.10): hydrogen bond donor
- Thr101 (Thr101 in PDB 3r6v chain B, CATH 1.10.275.10): hydrogen bond donor
